MNXR180493: Glutathione Peroxidase

Reaction: 2 glutathione disulfide (MNXM1371191) + 2 H2O (WATER) = 4 glutathione (MNXM490899) + O2 (MNXM735438)
Mass and charge balanced.
Compounds:
- glutathione disulfide (MNXM1371191; chebi:58297), C20H30N6O12S2, charge -2, SMILES [NH3+][C@@H](CCC(=O)N[C@@H](CSSC[C@H](NC(=O)CC[C@H]([NH3+])C(=O)[O-])C(=O)NCC(=O)[O-])C(=O)NCC(=O)[O-])C(=O)[O-]
- H2O (WATER; mnx:WATER), H2O, charge 0, SMILES [H]O[H]
- glutathione (MNXM490899; chebi:57925), C10H16N3O6S, charge -1, SMILES [NH3+][C@@H](CCC(=O)N[C@@H](CS)C(=O)NCC(=O)[O-])C(=O)[O-]
- O2 (MNXM735438; chebi:15379), O2, charge 0, SMILES O=O
EC numbers: 1.11.1.9 (glutathione peroxidase)

The same reaction in each source database:
- ModelSEED rxn34003 (Glutathione Peroxidase; JM_Cre_391): H2O + Oxidized glutathione = 0.5 O2 + 2 GSH
- VMH ESHGLU_FPe: O2 + 4 Reduced glutathione => 2 Water + 2 Oxidized glutathione
